Reaction: etacrynic acid (MNXM104962) + glutathione (MNXM490899) = Ethacrynic acid glutathione conjugate (MNXM167712)
Not balanced or not checked.
Compounds:
- etacrynic acid (MNXM104962; chebi:4876), C13H12Cl2O4, charge 0, SMILES C=C(CC)C(=O)C1=C(Cl)C(Cl)=C(OCC(=O)O)C=C1
- glutathione (MNXM490899; chebi:57925), C10H16N3O6S, charge -1, SMILES [NH3+][C@@H](CCC(=O)N[C@@H](CS)C(=O)NCC(=O)[O-])C(=O)[O-]
- Ethacrynic acid glutathione conjugate (MNXM167712; sabiorkM:25195)

The same reaction in each source database:
- SABIO-RK: Reduced glutathione + Ethacrynic acid = Ethacrynic acid glutathione conjugate

Names: glutathione transferase
EC numbers: 2.5.1.18 (glutathione transferase)
Source identifiers: SABIO-RK 10367
MetaNetX MNXR129654
